Caption: A simplified overview of the glyoxylate cycle, glycolysis/gluconeogenesis, pyruvate metabolism, and the TCA cycle and their interacting pathways. The blue rectangles indicate the metabolic pathways. The metabolites shown in red were identified in this study. The scheme was generated according to the KEGG module database and Nakatsukasa et al. (2015)
Paper: Intrinsic and induced metabolic signatures underpin aluminum tolerance in bread wheat: a comparative metabolomics approach. Şükrü Serter Çatav, et al. Physiol Mol Biol Plants. 2025 Jul 22;31(6). PMC12314282, F9
Pathway figure: Simplified overview of the glyoxylate cycle, glycolysis/gluconeogenesis, pyruvate metabolism, and the TCA cycle and their interacting pathways
